A KEGG ortholog group

## Reactions catalysed
  UDP-N-acetylmuramate + NAD+ <=> UDP-N-acetyl-3-(1-carboxyvinyl)-D-glucosamine + NADH + H+ (R03191)
  UDP-N-acetylmuramate + NADP+ <=> UDP-N-acetyl-3-(1-carboxyvinyl)-D-glucosamine + NADPH + H+ (R03192)

## Pathways
  Amino sugar and nucleotide sugar metabolism (map00520)
  Peptidoglycan biosynthesis (map00550)
  Metabolic pathways (map01100)
  Biosynthesis of nucleotide sugars (map01250)

## Modules
  UDP-MurNAc biosynthesis, Fru-6P => UDP-MurNAc (M00995)

## Functional classification
  KEGG Orthology (KO) > Brite Hierarchies > Protein families: metabolism > Peptidoglycan biosynthesis and degradation proteins
  Enzymes > 1. Oxidoreductases > 1.3  Acting on the CH-CH group of donors > 1.3.1  With NAD+ or NADP+ as acceptor > 1.3.1.98  this ortholog
  Peptidoglycan biosynthesis and degradation proteins > Precursor biosynthesis > Transferase/Dehydrogenase

Name of this ortholog: UDP-N-acetylmuramate dehydrogenase
KEGG ortholog K00075
Symbol: murB
EC: 1.3.1.98

## Genes in model organisms
  Escherichia coli K-12 MG1655: murB
  Bacillus subtilis subsp. subtilis 168: murB
  Mycobacterium tuberculosis H37Rv: murB
  Pseudomonas aeruginosa PAO1: murB
  Synechocystis sp. PCC 6803: slr1424

## Cross-references
  COG: COG0812
  GO: 0008762

## References
  Rowland SL et al. The Bacillus subtilis cell-division 135-137 degrees region contains an essential orf with significant similarity to murB and a dispensable sbp gene. Gene 164:113-6 (1995) PMID:7590298
